Organism: Syntrophobacter fumaroxidans (strain DSM 10017 / MPOB)

Sub-pathway: L-valine from pyruvate
Step 3 of 4: Dihydroxy-acid dehydratase, gene ilvD (Sfum_0356), UniProt A0LF54, EC 4.2.1.9
  (2R)-2,3-dihydroxy-3-methylbutanoate => 3-methyl-2-oxobutanoate + H2O [RHEA:24809]
  (2R,3R)-2,3-dihydroxy-3-methylpentanoate => (S)-3-methyl-2-oxopentanoate + H2O [RHEA:27694]
  Cofactors: [2Fe-2S] cluster, Mg(2+)
  Evidence for the pathway: by sequence model

Pathway: L-valine biosynthesis (amino-acid biosynthesis) in Syntrophobacter fumaroxidans (strain DSM 10017 / MPOB).
